N-ethyl-3-toluamide
Homo sapiens, Comparative Toxicogenomics Database, MeSH C454678

Interactions in context:
- CYP2A6 protein results in increased chemical synthesis of N-ethyl-3-toluamide (PMID 11854147)
- CYP2C19 protein results in increased chemical synthesis of N-ethyl-3-toluamide (PMID 11854147)
- CYP3A4 protein results in increased chemical synthesis of N-ethyl-3-toluamide (PMID 11854147)
- CYP3A5 protein results in increased chemical synthesis of N-ethyl-3-toluamide (PMID 11854147)
